Caption: Conventional PPP. Conventional formulation of the pentose phosphate pathway (PPP) that allows the oxidative branch to produce two NADPH molecules per each molecule of glucose 6-phosphate (G6P). The non-oxidative branch recycles ribose 5-phosphate (R5P) back into G6P for the oxidative branch. R5P is required for the synthesis of nucleotides, RNA, and DNA in support of cell growth while NADPH is needed for biosynthetic reactions and protects against oxidative stress through neutralizing reactive oxygen intermediates (ROI) directly or indirectly via regeneration of reduced glutathione (GSH) from its oxidized form GSSG.
Paper: OXIDATIVE STRESS, INFLAMMATION AND CARCINOGENESIS ARE CONTROLLED THROUGH THE PENTOSE PHOSPHATE PATHWAY BY TRANSALDOLASE. Andras Perl, et al. Trends Mol Med. ;17(7):395-403. PMC3116035, Figure 1
Pathway figure: Conventional PPP
